Putative type II secretion system protein H (putative protein secretion protein for export H, gspH, UniProt P41443)

Organism: Escherichia coli K-12

Reactions it takes part in
Putative type II secretion system protein H => Putative type II secretion system protein H

Function
Involved in a type II secretion system (T2SS, formerly general secretion pathway, GSP) for the export of proteins.